One subsystem of iDPM21RW: Model of Dolosigranulum pigrum 83VPs KB5 (BioModels MODEL2012220003), a genome-scale metabolic model of Dolosigranulum pigrum: 1 reaction and 1 gene.

1. UDPglucose 6-dehydrogenase, EC 1.1.1.22
   H2O + 2 NAD+ + UDPglucose → 3 H+ + 2 NADH + UDP-D-glucuronate  (cytosol)
   Genes: WP_143333357.1

Subsystem: Ascorbate and aldarate metabolism - Dolosigranulum pigrum